Pathway: protoporphyrin-IX biosynthesis
Organism: Solibacter usitatus (strain Ellin6076)

Class: Porphyrin-containing compound metabolism

Sub-pathway: 5-aminolevulinate from L-glutamyl-tRNA(Glu)
Step 1 of 2: Glutamyl-tRNA reductase, gene hemA (Acid_3178), UniProt Q022E5, EC 1.2.1.70
  (S)-4-amino-5-oxopentanoate + tRNA(Glu) + NADP(+) = L-glutamyl-tRNA(Glu) + NADPH + H(+) [RHEA:12344]
  Function: Catalyzes the NADPH-dependent reduction of glutamyl-tRNA(Glu) to glutamate 1-semialdehyde (GSA).
  Evidence for the pathway: by sequence model
Step 2 of 2: Glutamate-1-semialdehyde 2,1-aminomutase, gene hemL (Acid_4251), UniProt Q01YQ2, EC 5.4.3.8
  (S)-4-amino-5-oxopentanoate = 5-aminolevulinate [RHEA:14265]
  Cofactors: pyridoxal 5'-phosphate
  Location: Cytoplasm
  Evidence for the pathway: by sequence model

Sub-pathway: coproporphyrinogen-III from 5-aminolevulinate
Step 4 of 4: Uroporphyrinogen decarboxylase, gene hemE (Acid_5202), UniProt Q01W10, EC 4.1.1.37
  uroporphyrinogen III + 4 H(+) = coproporphyrinogen III + 4 CO2 [RHEA:19865]
  Location: Cytoplasm
  Evidence for the pathway: by sequence model
